3,4-Didehydroadipyl-CoA semialdehyde (cpd20931) in ModelSEED biochemistry

formula C27H38N7O18P3S, charge -4, mass 877.0; SMILES CC(C)(COP(=O)([O-])OP(=O)([O-])OC[C@H]1O[C@@H](n2cnc3c(N)ncnc32)[C@H](O)[C@@H]1OP(=O)([O-])[O-])[C@@H](O)C(=O)NCCC(=O)NCCSC(=O)C/C=C\CC=O; InChIKey HTYJHFRYROLBDM-YINSCCIPSA-J

Synonyms: (3Z)-6-oxohex-3-enoyl-CoA; 3'-phosphonatoadenosine 5'-{3-[(3R)-3-hydroxy-2,2-dimethyl-4-oxo-4-({3-[(2-{[(3Z)-6-oxohex-3-enoyl]sulfanyl}ethyl)amino]-3-oxopropyl}amino)butyl] diphosphate}; cis-3,4-Dehydroadipyl-CoA semialdehyde

KEGG C19683; ChEBI 58787

Consumed in:
- H2O + NADP + 3,4-Didehydroadipyl-CoA semialdehyde => NADPH + 2 H+ + 3,4-Didehydroadipyl-CoA (rxn16398, EC 1.2.1.77)
- Formate + H+ + 3,4-Didehydroadipyl-CoA semialdehyde => 2 H2O + 2,3-Dihydro-2,3-dihydroxybenzoyl-CoA (rxn16400, EC 4.1.2.44)